Class: protein

Ligands:
1. GA31 (inhibitor, binding; human; PMID 28382703)
2. nangibotide (inhibitor, binding; human; PMID 29885068)

Target: triggering receptor expressed on myeloid cells 1
Family: Immunoglobulin like domain containing proteins
Genes: human TREM1; mouse Trem1; rat Trem1